AMP biosynthesis via salvage pathway in Acidovorax ebreus (strain TPSY) (Diaphorobacter sp. (strain TPSY))

Class: Purine metabolism

Sub-pathway: AMP from ADP
Step 1 of 1: Adenylate kinase, gene adk (Dtpsy_1551), UniProt B9MI80, EC 2.7.4.3
  AMP + ATP = 2 ADP [RHEA:12973]
  Location: Cytoplasm
  Evidence for the pathway: by sequence model

Sub-pathway: AMP from adenine
Step 1 of 1: Adenine phosphoribosyltransferase, gene apt (Dtpsy_3492), UniProt B9MIH9, EC 2.4.2.7
  AMP + diphosphate = 5-phospho-alpha-D-ribose 1-diphosphate + adenine [RHEA:16609]
  Location: Cytoplasm
  Function: Catalyzes a salvage reaction resulting in the formation of AMP, that is energically less costly than de novo synthesis.
  Evidence for the pathway: by sequence model
